Regulon: RbsR regulon
Organism: Tolumonas auensis DSM 9187
Source: RegPrecise 3
Regulator type: Transcription factor
Regulation mode: repressor
Size: 6 genes in 1 operons
Method: comparative genomics reconstruction; positions are relative to the first gene's start codon
Biological process: Ribose utilization
Effector: Ribose
Regulator family: LacI
Regulator locus tag: Tola_0576
Regulog: RbsR - Psychromonadaceae/Aeromonadales

Regulated operons:
- rbsD-rbsA-rbsC-rbsB-rbsK-rbsR. Site: CCATCGAAACGTTTCGATGG at -139 (score 5.5). Genes: rbsD (Tola_0571): D-ribose pyranase (D-ribose mutarotase) (EC 5.5.1.n1); rbsA (Tola_0572): Ribose ABC transport system, ATP-binding protein RbsA (TC 3.A.1.2.1); rbsC (Tola_0573): Ribose ABC transport system, permease protein RbsC (TC 3.A.1.2.1); rbsB (Tola_0574): Ribose ABC transport system, periplasmic ribose-binding protein RbsB (TC 3.A.1.2.1); rbsK (Tola_0575): Ribokinase (EC 2.7.1.15); rbsR (Tola_0576): Transcriptional repressor of ribose utilization, LacI family.
